CAZyme families acting on solabiose
===================================

Family to substrate map curated by dbCAN from CAZy.

GH94: solabiose phosphorylase (EC 2.4.1.389)